Enzyme: glycerophospholipid acyltransferase (CoA-dependent)
EC 2.3.1.148
Class: Transferases > Acyltransferases > Transferring groups other than aminoacyl groups
Systematic name: 1-organyl-2-acyl-sn-glycero-3-phosphocholine:1-organyl-2-lyso-sn-glycero-3-phosphoethanolamine acyltransferase (CoA-dependent)

Reaction:
- 1-organyl-2-acyl-sn-glycero-3-phosphocholine + 1-organyl-2-lyso-sn-glycero-3-phosphoethanolamine = 1-organyl-2-acyl-sn-glycero-3-phosphoethanolamine + 1-organyl-2-lyso-sn-glycero-3-phosphocholine

Reactions in KEGG:
- 1-Radyl-2-acyl-sn-glycero-3-phosphocholine + 1-Alkyl-2-lyso-sn-glycero-3-phosphoethanolamine <=> 1-Alkyl-2-acylglycerophosphoethanolamine + 1-Organyl-2-lyso-sn-glycero-3-phosphocholine (R04721)

Substrates:
- 1-organyl-2-acyl-sn-glycero-3-phosphocholine; 1-organyl-2-lyso-sn-glycero-3-phosphoethanolamine

Products:
- 1-organyl-2-acyl-sn-glycero-3-phosphoethanolamine; 1-organyl-2-lyso-sn-glycero-3-phosphocholine

Comment:
- Catalyses the transfer of fatty acids from intact choline- or ethanolamine-containing glycerophospholipids to the sn-2 position of a lyso-glycerophospholipid. The organyl group on sn-1 of the donor or acceptor molecule can be alkyl, acyl or alk-1-enyl. The term 'radyl' has sometimes been used to refer to such substituting groups. Differs from EC 2.3.1.147 glycerophospholipid arachidonoyl-transferase (CoA-independent) in requiring CoA and not favouring the transfer of polyunsaturated acyl groups.

History:
- EC 2.3.1.148 created 1999

References:
- Irvine RF and Dawson RM. Transfer of arachidonic acid between phospholipids in rat liver microsomes. Biochem Biophys Res Commun 91:1399-405 (1979) PMID:526311
- Robinson M et al. Acylation of lysophospholipids by rabbit alveolar macrophages. Specificities of CoA-dependent and CoA-independent reactions. J Biol Chem 260:7889-95 (1985) PMID:4008481
- Snyder F et al. The role of transacylases in the metabolism of arachidonate and platelet activating factor. Prog Lipid Res 31:65-86 (1992) PMID:1641397
